BioModels BIOMD0000000410: Wegner2012_TGFbetaSignalling_FeedbackLoops

Organism: Mus musculus
Publication: PMID 22284904
Annotated as: GO:0007179

This model is from the article:
Dynamics and feedback loops in the transforming growth factor β signaling pathway.
Wegner K, Bachmann A, Schad JU, Lucarelli P, Sahle S, Nickel P, Meyer C, Klingmüller U, Dooley S, Kummer U. Biophys Chem. 2012 Jan 5. 22284904 ,
Abstract:
Transforming growth factor β (TGF-β) ligands activate a signaling cascade with multiple cell context dependent outcomes. Disruption or disturbance leads to variant clinical disorders. To develop strategies for disease intervention, delineation of the pathway in further detail is required. Current theoretical models of this pathway describe production and degradation of signal mediating proteins and signal transduction from the cell surface into the nucleus, whereas feedback loops have not exhaustively been included. In this study we present a mathematical model to determine the relevance of feedback regulators (Arkadia, Smad7, Smurf1, Smurf2, SnoN and Ski) on TGF-β target gene expression and the potential to initiate stable oscillations within a realistic parameter space. We employed massive sampling of the parameters space to pinpoint crucial players for potential oscillations as well as transcriptional product levels. We identified Smad7 and Smurf2 with the highest impact on the dynamics. Based on these findings, we conducted preliminary time course experiments.

Compartments: cytoplasm (size 1) GO:0005737; nucleus (size 1) GO:0005634

Species
- TGF_RII: symbol _75; in cytoplasm; initial 0; UniProt Q62312 Tgfbr2
- TGFbeta_TGF_RII: symbol _79; in cytoplasm; initial 0; UniProt Q62312 Tgfbr2; UniProt P04202 Tgfb1
- TGF_RI: symbol _84; in cytoplasm; initial 0; UniProt Q64729 Tgfbr1
- Rec_active: symbol _96; in cytoplasm; initial 0; CHEBI:26523
- Smad2_c: symbol _99; in cytoplasm; initial 0; UniProt Q62432 Smad2
- SARA: symbol _101; in cytoplasm; initial 0; UniProt A9XB08
- Smad2_SARA: symbol _105; in cytoplasm; initial 0; UniProt A9XB08; UniProt Q62432 Smad2
- pSmad2_c: symbol _129; in cytoplasm; initial 0; UniProt Q62432 Smad2; KEGG C00562
- Smad4_c: symbol _147; in cytoplasm; initial 0; UniProt P97471 Smad4
- pSmad2_Smad4_c: symbol _153; in cytoplasm; initial 0; KEGG C00562; UniProt P97471 Smad4; UniProt Q62432 Smad2
- Smad7_c: symbol _174; in cytoplasm; initial 0; UniProt O35253 Smad7
- Smad7_Smurf2_c: symbol _181; in cytoplasm; initial 0; UniProt A2A5Z6 Smurf2; UniProt O35253 Smad7
- Rec_Smad7: symbol _198; in cytoplasm; initial 0; UniProt P04202 Tgfb1; UniProt Q64729 Tgfbr1; UniProt Q62312 Tgfbr2; UniProt O35253 Smad7
- Smurf2_c: symbol species_1; in cytoplasm; initial 0; UniProt A2A5Z6 Smurf2
- SnoN_c: symbol species_2; in cytoplasm; initial 0; UniProt Q60979
- Smad3_c: symbol species_3; in cytoplasm; initial 0; UniProt Q05CN3
- pSmad3_c: symbol species_4; in cytoplasm; initial 0; UniProt Q05CN3; KEGG C00562
- Smad3_SARA: symbol species_5; in cytoplasm; initial 0; UniProt A9XB08; UniProt Q05CN3
- pSmad3_Smad4_c: symbol species_6; in cytoplasm; initial 0; KEGG C00562; UniProt Q05CN3; UniProt P97471 Smad4
- Ski_c: symbol species_7; in cytoplasm; initial 0; UniProt Q60698 Ski
- Smad3_Ski_c: symbol species_8; in cytoplasm; initial 0; UniProt Q60698 Ski; UniProt Q05CN3
- Smurf1_c: symbol species_9; in cytoplasm; initial 0; UniProt A2A5Z6 Smurf2
- Smad7_Smurf1_c: symbol species_10; in cytoplasm; initial 0; UniProt A2A5Z6 Smurf2; UniProt O35253 Smad7
- pSmad2_Smad4_Ski_n: symbol species_11; in cytoplasm; initial 0; KEGG C00562; UniProt Q60698 Ski; UniProt P97471 Smad4; UniProt Q62432 Smad2
- Smad2_Ski_c: symbol species_12; in cytoplasm; initial 0; UniProt Q60698 Ski; UniProt Q62432 Smad2
- pSmad2_SnoN_n: symbol species_13; in cytoplasm; initial 0; KEGG C00562; UniProt Q60979; UniProt Q62432 Smad2
- pSmad3_SnoN_n: symbol species_14; in cytoplasm; initial 0; KEGG C00562; UniProt Q05CN3; UniProt Q60979
- Arkadia_c: symbol species_15; in cytoplasm; initial 0; UniProt Q99ML9 Rnf111
- Smad4_n: symbol _5; in nucleus; initial 0; UniProt P97471 Smad4
- pSmad2_Smad4_n: symbol _9; in nucleus; initial 0; KEGG C00562; UniProt P97471 Smad4; UniProt Q62432 Smad2
- SnoN_n: symbol _11; in nucleus; initial 0; UniProt Q60979
- pSmad2_Smad4_SnoN_n: symbol _13; in nucleus; initial 0; KEGG C00562; UniProt Q60979; UniProt P97471 Smad4; UniProt Q62432 Smad2
- Smurf2_n: symbol _15; in nucleus; initial 0; UniProt A2A5Z6 Smurf2
- pSmad2_n: symbol _19; in nucleus; initial 0; KEGG C00562; UniProt Q62432 Smad2
- Smad2_n: symbol _21; in nucleus; initial 0; UniProt Q62432 Smad2
- Smad7_n: symbol _25; in nucleus; initial 0; UniProt O35253 Smad7
- Smad7_Smurf2_n: symbol _27; in nucleus; initial 0; UniProt A2A5Z6 Smurf2; UniProt O35253 Smad7
- Smad4_SnoN_n: symbol species_16; in nucleus; initial 0; UniProt Q60979; UniProt P97471 Smad4
- Smad3_n: symbol species_17; in nucleus; initial 0; UniProt Q05CN3
- pSmad3_Smad4_n: symbol species_18; in nucleus; initial 0; KEGG C00562; UniProt Q05CN3; UniProt P97471 Smad4
- Smad4_Smad2_n: symbol species_19; in nucleus; initial 0; UniProt Q62432 Smad2; UniProt P97471 Smad4
- pSmad3_n: symbol species_20; in nucleus; initial 0; UniProt Q05CN3; KEGG C00562
- pSmad3_Smad4_SnoN_n: symbol species_21; in nucleus; initial 0; KEGG C00562; UniProt Q60979; UniProt P97471 Smad4
- Ski_n: symbol species_22; in nucleus; initial 0; UniProt Q60698 Ski
- Smad4_Ski_n: symbol species_23; in nucleus; initial 0; UniProt P97471 Smad4
- Smurf1_n: symbol species_24; in nucleus; initial 0; UniProt A2A5Z6 Smurf2
- Smad7_Smurf1_n: symbol species_25; in nucleus; initial 0; UniProt A2A5Z6 Smurf2; UniProt O35253 Smad7
- pSmad3_Smad4_Ski_n: symbol species_26; in nucleus; initial 0; KEGG C00562; UniProt Q60698 Ski; UniProt Q05CN3; UniProt P97471 Smad4
- Smad4_Smad3_n: symbol species_27; in nucleus; initial 0; UniProt Q05CN3; UniProt P97471 Smad4
- freePromoters: symbol species_28; in nucleus; initial 0.1
- inactivePromoters: symbol species_29; in nucleus; initial 0
- geneProduct: symbol species_30; in nucleus; initial 0
- Arkadia_n: symbol species_31; in nucleus; initial 0; UniProt Q99ML9 Rnf111

Reactions
1. Smad_dissoc3: Smad4_Smad3_n => Smad4_n + 2 Smad3_n
   rate = _3 * k1 * species_27
   with k1 = 0.0492
   GO:0043241
2. Smad2_dephosphNuc: pSmad2_Smad4_n => Smad4_Smad2_n
   rate = _3 * function_1(_9, Km, V)
   with Km = 40, V = 2.34
   GO:0016311
3. Smad_inhibComp2SnoN: pSmad2_Smad4_n + 2 SnoN_n <=> pSmad2_Smad4_SnoN_n
   rate = _3 * (k1 * _9 * _11^2 - k2 * _13)
   with k1 = 1.6, k2 = 1.6
   GO:0006461
4. SnoN_degrad2: 3 Smurf2_n + pSmad2_SnoN_n => 3 pSmad2_n
   rate = k1 * _15^3 * species_13
   with k1 = 0.232
   GO:0009056
5. Smad_compNuc2: Smad4_n + 2 pSmad2_n => pSmad2_Smad4_n
   rate = _3 * k1 * _5 * _19^2
   with k1 = 255.068
   GO:0006461
6. Smad2_dephosphNuc2: pSmad2_n => Smad2_n
   rate = _3 * function_1(_19, Km, V)
   with Km = 0.53, V = 3.51
   GO:0016311
7. Smad2_degrad: Smad2_n + Smurf2_n => (nothing)
   rate = _3 * k1 * _21 * _15
   with k1 = 0.2
   GO:0009056
8. Smad7-Smurf2: Smurf2_n + Smad7_n <=> Smad7_Smurf2_n
   rate = _3 * (k1 * _15 * _25 - k2 * _27)
   with k1 = 2.9, k2 = 0.2
   GO:0006461
9. Rec_comp1: 2 TGF_RII => TGFbeta_TGF_RII
   modifier: TGF_RII
   rate = _1 * function_2(parameter_1, k, _75, _75)
   with k = 9.45
   GO:0006461
10. Rec_comp2: TGFbeta_TGF_RII + 2 TGF_RI <=> Rec_active
   rate = _1 * (k1 * _79 * _84^2 - k2 * _96)
   with k1 = 0.03333, k2 = 0.03333
   GO:0006461
11. SARA-comp2: SARA + Smad2_c <=> Smad2_SARA
   rate = _1 * (k1 * _101 * _99 - k2 * _105)
   with k1 = 1, k2 = 0.1
   GO:0006461
12. Smad2_phosph: Smad2_c => pSmad2_c
   modifier: Rec_active (raises the rate)
   rate = _1 * function_3(k, _96, _99, km)
   with k = 1000, km = 0.0318
   GO:0016310
13. Smad2_phosphSARA: Smad2_SARA => pSmad2_c + SARA
   modifier: Rec_active (raises the rate)
   rate = _1 * function_3(k, _96, _105, km)
   with k = 3.51, km = 0.53
   GO:0016310
14. Smad2-P_transp: pSmad2_c => pSmad2_n
   rate = k1 * _129
   with k1 = 16.6
   GO:0006810
15. Smad_compCyt2: Smad4_c + 2 pSmad2_c => pSmad2_Smad4_c
   rate = _1 * k1 * _147 * _129^2
   with k1 = 1000
   GO:0006461
16. Smad4_transp: Smad4_c <=> Smad4_n
   rate = k1 * _147 - k2 * _5
   with k1 = 0.156, k2 = 0.156
   GO:0006810
17. Smad_compTransp2: pSmad2_Smad4_c => pSmad2_Smad4_n
   rate = k1 * _153
   with k1 = 0.16
   GO:0006810
18. Smad7_transp: Smad7_n <=> Smad7_c
   rate = k1 * _25 - k2 * _174
   with k1 = 0.1, k2 = 0.01
   GO:0006810
19. Smad7-Smurf2_transp: Smad7_Smurf2_n <=> Smad7_Smurf2_c
   rate = k1 * _27 - k2 * _181
   with k1 = 1, k2 = 0.01
   GO:0006810
20. Rec_degrad1: Smad7_Smurf2_c + Rec_active => (nothing)
   rate = _1 * k1 * _181 * _96
   with k1 = 1900
   GO:0009056
21. Rec_inhib: Smad7_c + Rec_active <=> Rec_Smad7
   rate = _1 * (k1 * _174 * _96 - k2 * _198)
   with k1 = 8.69, k2 = 0.01
   GO:0006461
22. fluxRecII: (nothing) => TGF_RII
   rate = _1 * function_4(v)
   with v = 0.00146
   GO:0032800
23. fluxSara: (nothing) => SARA
   modifier: geneProduct (raises the rate)
   rate = _1 * function_5(k, k1, species_30)
   with k = 0.0001, k1 = 0.031
   GO:0006412
24. fluxSmad7: (nothing) => Smad7_c
   modifiers: geneProduct (raises the rate), Smad4_SnoN_n (lowers the rate), Smad4_Ski_n (lowers the rate)
   rate = _1 * function_6(k, k1, species_30, species_16, species_23)
   with k = 0.0001, k1 = 0.1
   GO:0006412
25. fluxSmurf2: (nothing) => Smurf2_c
   modifier: geneProduct (raises the rate)
   rate = _1 * function_5(k, k1, species_30)
   with k = 0.000228, k1 = 0.0285
   GO:0006412
26. fluxSnoN: (nothing) => SnoN_c
   modifier: geneProduct (raises the rate)
   rate = _1 * function_5(k, k1, species_30)
   with k = 2e-05, k1 = 0.00055
   GO:0006412
27. fluxRecI: (nothing) => TGF_RI
   rate = _1 * function_4(v)
   with v = 0.0125
   GO:0032800
28. Smad4-SnoN: Smad4_n + SnoN_n <=> Smad4_SnoN_n
   rate = _3 * (k1 * _5 * _11 - k2 * species_16)
   with k1 = 1, k2 = 0.05288
   GO:0006461
29. Smad2_transp: Smad2_c <=> Smad2_n
   rate = k1 * _99 - k2 * _21
   with k1 = 0.156, k2 = 0.336
   GO:0006810
30. Rec_degrad: Rec_active => (nothing)
   rate = _1 * k1 * _96
   with k1 = 0.027778
   GO:0009056
31. RecI_degrad: TGF_RI => (nothing)
   rate = _1 * k1 * _84
   with k1 = 0.027778
   GO:0009056
32. RecII_degrad: TGF_RII => (nothing)
   rate = _1 * k1 * _75
   with k1 = 0.027778
   GO:0009056
33. Rec_recycl: TGFbeta_TGF_RII => 2 TGF_RII
   rate = _1 * k1 * _79
   with k1 = 0.03333
   GO:0006461
34. fluxSmad2: (nothing) => Smad2_c
   rate = _1 * function_4(v)
   with v = 0.0156
   GO:0006412
35. fluxSmad4: (nothing) => Smad4_c
   rate = _1 * function_4(v)
   with v = 0.01183
   GO:0006412
36. Smad4_degrad: Smad4_c => (nothing)
   rate = _1 * k1 * _147
   with k1 = 0.1266
   GO:0009056
37. SARA_degrad: SARA => (nothing)
   rate = _1 * k1 * _101
   with k1 = 0.065
   GO:0009056
38. Smad2_dephospCyt: pSmad2_c => Smad2_c
   rate = _1 * function_1(_129, Km, V)
   with Km = 3.51, V = 0.53
   GO:0016311
39. SnoN_degrad: SnoN_c => (nothing)
   rate = _1 * k1 * species_2
   with k1 = 0.232
   GO:0009056
40. Smurf2_transp: Smurf2_n <=> Smurf2_c
   rate = k1 * _15 - k2 * species_1
   with k1 = 0.2333, k2 = 1.8056
   GO:0006810
41. Smad2_cyt_degrad: Smad2_c => (nothing)
   rate = _1 * k1 * _99
   with k1 = 0.2
   GO:0009056
42. SnoN_trans: SnoN_c <=> SnoN_n
   rate = k1 * species_2 - k2 * _11
   with k1 = 0.1, k2 = 0.2
   GO:0006810
43. fluxSmad3: (nothing) => Smad3_c
   rate = _1 * function_4(v)
   with v = 0.04528
   GO:0006412
44. Smad3_cyt_degrad: Smad3_c => (nothing)
   rate = _1 * k1 * species_3
   with k1 = 0.2
   GO:0009056
45. Smad3_dephospCyt: pSmad3_c => Smad3_c
   rate = _1 * function_1(species_4, Km, V)
   with Km = 3.51, V = 0.53
   GO:0016311
46. Smad3_dephospNuc: pSmad3_Smad4_n => Smad4_Smad3_n
   rate = _3 * function_1(species_18, Km, V)
   with Km = 40, V = 2.34
   GO:0016311
47. Smad3_dephospNuc2: pSmad3_n => Smad3_n
   rate = _3 * function_1(species_20, Km, V)
   with Km = 0.53, V = 3.51
   GO:0016311
48. Smad3_phosph: Smad3_c => pSmad3_c
   modifier: Rec_active (raises the rate)
   rate = _1 * function_3(k, _96, species_3, km)
   with k = 1000, km = 0.0318
   GO:0016310
49. Smad3_phosphSARA: Smad3_SARA => pSmad3_c + SARA
   modifier: Rec_active (raises the rate)
   rate = _1 * function_3(k, _96, species_5, km)
   with k = 3.51, km = 0.53
   GO:0016310
50. Smad3_degrad: Smad3_n => (nothing)
   rate = _3 * k1 * species_17
   with k1 = 0.2
   GO:0009056
51. Smad3_transp: Smad3_c <=> Smad3_n
   rate = k1 * species_3 - k2 * species_17
   with k1 = 0.156, k2 = 0.336
   GO:0006810
52. SARA-comp3: SARA + Smad3_c <=> Smad3_SARA
   rate = _1 * (k1 * _101 * species_3 - k2 * species_5)
   with k1 = 1, k2 = 0.1
   GO:0006461
53. Smad_dissoc2: Smad4_Smad2_n => Smad4_n + 2 Smad2_n
   rate = _3 * k1 * species_19
   with k1 = 0.0492
   GO:0006461
54. Smad3-P-transp: pSmad3_c => pSmad3_n
   rate = k1 * species_4
   with k1 = 16.6
   GO:0006810
55. Smad_compCyt3: Smad4_c + 2 pSmad3_c => pSmad3_Smad4_c
   rate = _1 * k1 * _147 * species_4^2
   with k1 = 1000
   GO:0006461
56. Smad_compNuc3: Smad4_n + 2 pSmad3_n => pSmad3_Smad4_n
   rate = _3 * k1 * _5 * species_20^2
   with k1 = 255.068
   GO:0006461
57. Smad_inhibComp3SnoN: pSmad3_Smad4_n + 2 SnoN_n <=> pSmad3_Smad4_SnoN_n
   rate = _3 * (k1 * species_18 * _11^2 - k2 * species_21)
   with k1 = 1.6, k2 = 1.6
   GO:0006461
58. Smad_compTransp3: pSmad3_Smad4_c => pSmad3_Smad4_n
   rate = k1 * species_6
   with k1 = 0.16
   GO:0006810
59. SnoN_degrad3: pSmad3_SnoN_n => pSmad3_n
   rate = k1 * species_14
   with k1 = 0.232
   GO:0009056
60. Smad7_degrad: Smad7_c => (nothing)
   modifier: Arkadia_c (raises the rate)
   rate = _1 * function_7(k1, _174, species_15)
   with k1 = 0.1
   GO:0009056
61. Ski_degrad: Ski_c => (nothing)
   rate = _1 * k1 * species_7
   with k1 = 0.232
   GO:0009056
62. Ski_trans: Ski_c <=> Ski_n
   rate = k1 * species_7 - k2 * species_22
   with k1 = 0.1, k2 = 0.2
   GO:0006810
63. fluxSki: (nothing) => Ski_c
   modifier: geneProduct (raises the rate)
   rate = _1 * function_5(k, k1, species_30)
   with k = 2e-05, k1 = 0.00055
   GO:0006412
64. Smurf2_degrad: Smurf2_c => (nothing)
   modifier: Smad7_c (raises the rate)
   rate = _1 * function_7(k1, species_1, _174)
   with k1 = 0.05
   GO:0009056
65. Smad4-Ski: Smad4_n + Ski_n <=> Smad4_Ski_n
   rate = _3 * (k1 * _5 * species_22 - k2 * species_23)
   with k1 = 1, k2 = 0.05288
   GO:0006461
66. Smad3-Ski_cyt: Smad3_c + Ski_c <=> Smad3_Ski_c
   rate = _1 * (k1 * species_3 * species_7 - k2 * species_8)
   with k1 = 0.1, k2 = 0.1
   GO:0006461
67. Smad7-Smurf1: Smurf1_n + Smad7_n <=> Smad7_Smurf1_n
   rate = _3 * (k1 * species_24 * _25 - k2 * species_25)
   with k1 = 2.9, k2 = 0.2
   GO:0006461
68. fluxSmurf1: (nothing) => Smurf1_c
   modifier: geneProduct (raises the rate)
   rate = _1 * function_5(k, k1, species_30)
   with k = 0.0001, k1 = 0.0022
   GO:0006412
69. Smad_inhibComp3Ski: pSmad3_Smad4_n + 2 Ski_n <=> pSmad3_Smad4_Ski_n
   rate = _3 * (k1 * species_18 * species_22^2 - k2 * species_26)
   with k1 = 1.6, k2 = 1.6
   GO:0006461
70. Rec_degrad2: Smad7_Smurf1_c + Rec_active => (nothing)
   rate = _1 * k1 * species_10 * _96
   with k1 = 1900
   GO:0009056
71. Smad7-Smurf1_transp: Smad7_Smurf1_n <=> Smad7_Smurf1_c
   rate = k1 * species_25 - k2 * species_10
   with k1 = 1, k2 = 0.01
   GO:0006810
72. Smurf1_degrad: Smurf1_c => (nothing)
   modifier: Smad7_c (raises the rate)
   rate = _1 * function_7(k1, species_9, _174)
   with k1 = 0.5
   GO:0009056
73. Smurf1_transp: Smurf1_n <=> Smurf1_c
   rate = k1 * species_24 - k2 * species_9
   with k1 = 0.05, k2 = 3
   GO:0006810
74. Smad3-freePromot: pSmad3_Smad4_n + freePromoters <=> geneProduct
   rate = _3 * (k1 * species_18 * species_28 - k2 * species_30)
   with k1 = 0.463, k2 = 0.102
   GO:0010843
75. Smad2-freePromot: pSmad2_Smad4_n + freePromoters <=> geneProduct
   rate = _3 * (k1 * _9 * species_28 - k2 * species_30)
   with k1 = 0.463, k2 = 0.102
   GO:0010843
76. Smad3-SnoN-freePromot: pSmad3_Smad4_SnoN_n + freePromoters <=> inactivePromoters
   rate = _3 * (k1 * species_21 * species_28 - k2 * species_29)
   with k1 = 0.2, k2 = 0.2
   GO:0010843
77. Smad2-SnoN-gene: pSmad2_Smad4_SnoN_n + freePromoters <=> inactivePromoters
   rate = _3 * (k1 * _13 * species_28 - k2 * species_29)
   with k1 = 0.2, k2 = 0.2
78. Smad3-Ski-freePromot: pSmad3_Smad4_Ski_n + freePromoters <=> inactivePromoters
   rate = _3 * (k1 * species_26 * species_28 - k2 * species_29)
   with k1 = 0.2, k2 = 0.2
   GO:0010843
79. Smad_inhibComp2Ski: pSmad2_Smad4_n + 2 Ski_n <=> pSmad2_Smad4_Ski_n
   rate = k1 * _9 * species_22^2 - k2 * species_11
   with k1 = 1.6, k2 = 1.6
   GO:0006461
80. Smad2-Ski-gene: pSmad2_Smad4_Ski_n + freePromoters <=> inactivePromoters
   rate = k1 * species_11 * species_28 - k2 * species_29
   with k1 = 0.2, k2 = 0.2
   GO:0010843
81. Smad4-freePromot: Smad4_Ski_n + freePromoters <=> inactivePromoters
   rate = _3 * (k1 * species_23 * species_28 - k2 * species_29)
   with k1 = 0.1, k2 = 0.1
   GO:0010843
82. Smad2-Ski_cyt: Smad2_c + Ski_c <=> Smad2_Ski_c
   rate = _1 * (k1 * _99 * species_7 - k2 * species_12)
   with k1 = 0.1, k2 = 0.1
   GO:0006461
83. Smad2-Snon: 3 pSmad2_n + 3 SnoN_n <=> pSmad2_SnoN_n
   rate = k1 * _19^3 * _11^3 - k2 * species_13
   with k1 = 1, k2 = 1
   GO:0006461
84. Smad3-Snon: 3 pSmad3_n + 3 SnoN_n <=> pSmad3_SnoN_n
   rate = k1 * species_20^3 * _11^3 - k2 * species_14
   with k1 = 1, k2 = 1
   GO:0006461
85. Smad2-comp-degrad: pSmad2_Smad4_n => (nothing)
   rate = _3 * k1 * _9
   with k1 = 0.005
   GO:0009056
86. Samd3-comp-degrad: pSmad3_Smad4_n => (nothing)
   rate = _3 * k1 * species_18
   with k1 = 0.005
   GO:0009056
87. fluxArkadia: (nothing) => Arkadia_c
   rate = _1 * function_4(v)
   with v = 2e-05
   GO:0006412
88. Arkadia_deg: Arkadia_c => (nothing)
   rate = _1 * k1 * species_15
   with k1 = 0.1
   GO:0009056
89. SnoN-deg2: pSmad2_SnoN_n + 3 Arkadia_n => 3 pSmad2_n
   rate = k1 * species_13 * species_31^3
   with k1 = 0.1
   GO:0009056
90. SnoN-deg3: pSmad3_SnoN_n + 3 Arkadia_n => pSmad3_n
   rate = k1 * species_14 * species_31^3
   with k1 = 0.1
   GO:0009056
91. transArkadia: Arkadia_c <=> Arkadia_n
   rate = k1 * species_15 - k2 * species_31
   with k1 = 0.1, k2 = 0.1
   GO:0006810

Rules and equations
- parameter_3 = _174 + _181 + _198 + _25 + _27
- parameter_2 = species_2 + _11 + species_16 + species_16
- parameter_4 = _181 + species_1 + _15 + _27
- parameter_5 = _99 + _105 + _129 + _153 + _9 + _13 + _19 + _21 + species_19
- parameter_6 = _147 + _153 + species_6 + _5 + _9 + species_18 + _13 + species_16 + species_19 + species_21 + species_27 + species_26 + species_23
- parameter_7 = species_4 + species_6 + species_18 + species_20 + species_21 + species_26
- parameter_8 = species_3 + species_4 + species_5 + species_6 + species_8 + species_17 + species_18 + species_20 + species_21 + species_26 + species_27
- parameter_9 = _147 + _153 + species_6
- parameter_10 = species_11 + _5 + _9 + _13 + species_18 + species_16 + species_18 + species_19 + species_21 + species_23 + species_26 + species_26 + species_27

Functions
- function_4(v) = v
- function_1(substrate, Km, V) = V * substrate / (Km + substrate)
- function_3(k, rec, s, km) = k * rec * s / (km + s)
- function_2(TGFbeta, k, s, s2) = k * s * s2 * TGFbeta
- function_7(k1, substrate, modifier) = k1 * substrate * (1 + modifier)
- function_5(k, k1, m) = k + k1 * m
- function_6(k, k1, m, m2, m3) = (k + k1 * m) / (1 + m2 + m3)

Parameters
parameter_1 (TGFbeta) = 0.01